Regulon: pRL90265 regulon
Organism: Rhizobium etli CFN 42
Source: RegPrecise 3
Regulator type: Transcription factor
Size: 7 genes in 1 operons
Method: comparative genomics reconstruction; positions are relative to the first gene's start codon
Biological process: Sugar utilization
Regulator family: LacI
Regulator locus tag: RHE_PB00134
Regulog: pRL90265 - Rhizobiales

Regulated operons:
Operon pRL90270-pRL90269-pRL90268-pRL90267-COG0584-pRL90265-PF00459
  Site: TTTTGCACACGTGCTCAAAT at -152 (score 5.8)
  pRL90270 (RHE_PB00139): putative sugar ABC transporter, substrate-binding protein
  pRL90269 (RHE_PB00138): ABC transporter, membrane spanning protein (sugar)
  pRL90268 (RHE_PB00137): ABC transporter, membrane spanning protein (sugars)
  pRL90267 (RHE_PB00136): ABC transporter, nucleotide binding/ATPase protein (sugar)
  COG0584 (RHE_PB00135): Glycerophosphoryl diester phosphodiesterase (EC 3.1.4.46)
  pRL90265 (RHE_PB00134): Transcriptional regulator, LacI family
  PF00459 (RHE_PB00133): Inositol monophosphatase
